One subsystem of iECO103_1326, a genome-scale metabolic model of Escherichia coli O103:H2 str. 12009: 228 reactions and 180 genes (part 2 of 2).

108. Uroporphyrinogen decarboxylase (uroporphyrinogen III), EC 4.1.1.37
   4 H+ + Uroporphyrinogen III -> 4 CO2 + Coproporphyrinogen III  (cytosol)
   Genes: hemE [ECO103_4746]

109. Coproporphyrinogen oxidase (O2 required), EC 1.3.3.3
   Coproporphyrinogen III + 2 H+ + O2 -> 2 CO2 + 2 H2O + Protoporphyrinogen IX  (cytosol)
   Genes: hemF [ECO103_2954]

110. Protoporphyrinogen oxidase (aerobic), EC 1.3.3.4
   1.5 O2 + Protoporphyrinogen IX -> 3 H2O + Protoporphyrin  (cytosol)
   Genes: hemG [ECO103_4315]

111. Protoporphyrinogen oxidase (anaerobic), EC 1.3.3.4
   3 Fumarate + Protoporphyrinogen IX -> Protoporphyrin + 3 Succinate  (cytosol)
   Genes: hemG [ECO103_4315]

112. Oxygen Independent coproporphyrinogen-III oxidase, EC 1.3.98.3, 1.3.99.22
   2 S-Adenosyl-L-methionine + Coproporphyrinogen III -> 2 CO2 + 2 5'-Deoxyadenosine + 2 L-Methionine + Protoporphyrinogen IX  (cytosol)
   Genes: hemN [ECO103_4304]

113. O-Phospho-4-hydroxy-L-threonine:2-oxoglutarate aminotransferase, EC 2.6.1.52
   L-Glutamate + 2-Oxo-3-hydroxy-4-phosphobutanoate <-> 2-Oxoglutarate + O-Phospho-4-hydroxy-L-threonine  (cytosol)
   Genes: serC [ECO103_0950]

114. 2-succinyl-5-enolpyruvyl-6-hydroxy-3-cyclohexene-1-carboxylate synthase, EC 2.2.1.9
   2-Oxoglutarate + H+ + Isochorismate -> 2-succinyl-5-enolpyruvyl-6-hydroxy-3-cyclohexene-1-carboxylate + CO2  (cytosol)
   Genes: menD [ECO103_2731]

115. 2-succinyl-6-hydroxy-2,4-cyclohexadiene 1-carboxylate synthase, EC 4.2.99.20
   2-succinyl-5-enolpyruvyl-6-hydroxy-3-cyclohexene-1-carboxylate -> 2-Succinyl-6-hydroxy-2,4-cyclohexadiene-1-carboxylate + Pyruvate  (cytosol)
   Genes: yfbB [ECO103_2730]

116. O-succinylbenzoate-CoA synthase, EC 4.2.1.113
   2-Succinyl-6-hydroxy-2,4-cyclohexadiene-1-carboxylate -> H2O + O-Succinylbenzoate  (cytosol)
   Genes: menC [ECO103_2728]

117. O-succinylbenzoate-CoA ligase, EC 6.2.1.26
   ATP + CoA + O-Succinylbenzoate -> AMP + Diphosphate + O-Succinylbenzoyl-CoA  (cytosol)
   Genes: menE [ECO103_2727]

118. 1,4-dihydroxy-2-napthoyl-CoA synthase
   H+ + O-Succinylbenzoyl-CoA -> 1,4-dihydroxy-2-napthoyl-CoA + H2O  (cytosol)
   Genes: menB [ECO103_2729]

119. 1,4-dihydroxy-2-napthoyl-CoA thioesterase
   1,4-dihydroxy-2-napthoyl-CoA + H2O -> CoA + 1,4-Dihydroxy-2-naphthoate + H+  (cytosol)
   Genes: ybgC [ECO103_0731]

120. Naphthoate synthase, EC 4.1.3.36
   O-Succinylbenzoyl-CoA -> CoA + 1,4-Dihydroxy-2-naphthoate  (cytosol)
   Genes: menB [ECO103_2729]

121. 4-Hydroxy-L-threonine synthase, EC 4.2.3.1
   H2O + O-Phospho-4-hydroxy-L-threonine -> 4-Hydroxy-L-threonine + Phosphate  (cytosol)
   Genes: thrC [ECO103_0004]

122. 4-Hydroxy-L-threonine kinase, EC 2.7.1
   4-Hydroxy-L-threonine + ATP -> ADP + H+ + O-Phospho-4-hydroxy-L-threonine  (cytosol)
   Genes: thrB [ECO103_0003]

123. 4-amino-2-methyl-5-phosphomethylpyrimidine synthetase
   5-amino-1-(5-phospho-D-ribosyl)imidazole + H2O + NAD+ -> 4-Amino-2-methyl-5-phosphomethylpyrimidine + 2 Formate + 3 H+ + NADH  (cytosol)
   Genes: thiC [ECO103_4743]

124. Phosphomethylpyrimidine kinase, EC 2.7.4.7
   4-Amino-2-methyl-5-phosphomethylpyrimidine + ATP -> 2-Methyl-4-amino-5-hydroxymethylpyrimidine diphosphate + ADP  (cytosol)
   Genes: thiD [ECO103_2579]

125. 2-Methyl-4-amino-5-hydroxymethylpyrimidine diphosphatase
   2-Methyl-4-amino-5-hydroxymethylpyrimidine diphosphate + H2O -> 4-Amino-2-methyl-5-phosphomethylpyrimidine + H+ + Phosphate  (cytosol)
   Genes: cof [ECO103_0423] or ymfB [ECO103_1258]

126. Aspartate 1-decarboxylase, EC 4.1.1.15, 4.1.1.11
   L-Aspartate + H+ -> Beta-Alanine + CO2  (cytosol)
   Genes: panD [ECO103_0131]

127. Pantothenate synthase, EC 6.3.2.1
   Beta-Alanine + ATP + (R)-Pantoate -> AMP + H+ + (R)-Pantothenate + Diphosphate  (cytosol)
   Genes: panC [ECO103_0133]

128. Pantothenate kinase, EC 2.7.1.33
   ATP + (R)-Pantothenate -> D-4'-Phosphopantothenate + ADP + H+  (cytosol)
   Genes: coaA [ECO103_4728]

129. Phosphopantothenate-cysteine ligase, EC 6.3.2.5
   D-4'-Phosphopantothenate + CTP + L-Cysteine -> N-((R)-4-Phosphopantothenoyl)-L-cysteine + CMP + H+ + Diphosphate  (cytosol)
   Genes: dfp [ECO103_4543]

130. Phosphopantothenoylcysteine decarboxylase, EC 4.1.1.36
   N-((R)-4-Phosphopantothenoyl)-L-cysteine + H+ -> CO2 + Pantetheine 4'-phosphate  (cytosol)
   Genes: dfp [ECO103_4543]

131. Pantetheine-phosphate adenylyltransferase, EC 2.7.7.3
   ATP + H+ + Pantetheine 4'-phosphate -> Dephospho-CoA + Diphosphate  (cytosol)
   Genes: coaD [ECO103_4548]

132. Dephospho-CoA kinase, EC 2.7.1.24
   ATP + Dephospho-CoA -> ADP + CoA + H+  (cytosol)
   Genes: coaE [ECO103_0104]

133. Triphosphoribosyl-dephospho-CoA synthase, EC 2.4.2.52
   ATP + Dephospho-CoA -> 2'-(5''-triphosphoribosyl)-3'-dephospho-CoA + Adenine  (cytosol)
   Genes: citG [ECO103_0621]

134. L-aspartate oxidase
   L-Aspartate + Ubiquinone-8 -> H+ + Iminoaspartate + Ubiquinol-8  (cytosol)
   Genes: nadB [ECO103_3152]

135. Quinolinate synthase, EC 2.5.1.72
   Dihydroxyacetone phosphate + Iminoaspartate -> 2 H2O + Phosphate + Quinolinate  (cytosol)
   Genes: nadA [ECO103_0738]

136. Nicotinate-nucleotide diphosphorylase (carboxylating), EC 2.4.2.19
   2 H+ + 5-Phospho-alpha-D-ribose 1-diphosphate + Quinolinate -> CO2 + Nicotinate D-ribonucleotide + Diphosphate  (cytosol)
   Genes: nadC [ECO103_0109]

137. Nicotinate-nucleotide dimethylbenzimidazole phosphoribosyltransferase, EC 2.4.2.21
   5,6-Dimethylbenzimidazole + Nicotinate D-ribonucleotide -> N1-(5-Phospho-alpha-D-ribosyl)-5,6-dimethylbenzimidazole + H+ + Nicotinate  (cytosol)
   Genes: cobT [ECO103_2452]

138. Alpha-ribazole 5-phosphate phosphatase, EC 3.1.3.73
   N1-(5-Phospho-alpha-D-ribosyl)-5,6-dimethylbenzimidazole + H2O -> Phosphate + N1-(alpha-D-ribosyl)-5,6-dimethylbenzimidazole  (cytosol)
   Genes: cobC [ECO103_0645]

139. Adenosylcobalamin 5'-phosphate synthase, EC 2.7.8.26
   Adenosine-GDP-cobinamide + N1-(alpha-D-ribosyl)-5,6-dimethylbenzimidazole -> Adenosylcobalamin + GMP + H+  (cytosol)
   Genes: cobS [ECO103_2453]

140. Cob(I)alamin adenosyltransferase, EC 2.5.1.17
   ATP + Cob(I)alamin + H+ <-> Adenosylcobalamin + Inorganic triphosphate  (cytosol)
   Genes: btuR [ECO103_1431]

141. Cobinamide adenyltransferase, EC 2.5.1.17
   ATP + Cobinamide + H+ <-> Adenosyl cobinamide + Inorganic triphosphate  (cytosol)
   Genes: btuR [ECO103_1431]

142. Adenosyl cobinamide kinase, EC 2.7.1.156
   Adenosyl cobinamide + ATP -> Adenosyl cobinamide phosphate + ADP + H+  (cytosol)
   Genes: cobU [ECO103_2454]

143. Adenosyl cobinamide phosphate guanyltransferase, EC 2.7.7.62
   Adenosyl cobinamide phosphate + GTP + H+ -> Adenosine-GDP-cobinamide + Diphosphate  (cytosol)
   Genes: cobU [ECO103_2454]

144. Adenosylcobalamin phosphate synthase
   N1-(5-Phospho-alpha-D-ribosyl)-5,6-dimethylbenzimidazole + Adenosine-GDP-cobinamide -> Adenosylcobalamin-phosphate + GMP + H+  (cytosol)
   Genes: cobS [ECO103_2453]

145. Adenosylcobalamin phosphate phosphatase
   Adenosylcobalamin-phosphate [cytosol] + H2O [periplasm] -> Adenosylcobalamin [cytosol] + Phosphate [periplasm]
   Genes: cobC [ECO103_0645]

146. Nicotinic acid mononucleotide pyrophosphorylase, EC 6.3.4.21
   ATP + H2O + Nicotinate + 5-Phospho-alpha-D-ribose 1-diphosphate -> ADP + Nicotinate D-ribonucleotide + Phosphate + Diphosphate  (cytosol)
   Genes: pncB [ECO103_0976]

147. L-aspartate oxidase
   L-Aspartate + Menaquinone 8 -> H+ + Iminoaspartate + Menaquinol 8  (cytosol)
   Genes: nadB [ECO103_3152]

148. L-aspartate oxidase, EC 1.5.99
   L-Aspartate + Fumarate -> H+ + Iminoaspartate + Succinate  (cytosol)
   Genes: nadB [ECO103_3152]

149. L-aspartate oxidase, EC 1.4.3.16
   L-Aspartate + O2 -> Hydrogen peroxide + H+ + Iminoaspartate  (cytosol)
   Genes: nadB [ECO103_3152]

150. Chorismate pyruvate lyase, EC 4.1.3.40
   Chorismate -> 4-Hydroxybenzoate + Pyruvate  (cytosol)
   Genes: ubiC [ECO103_4788]

151. Cyclic pyranopterin monophosphate synthase, EC 4.1.99.18
   GTP + H2O -> Cyclic pyranopterin monophosphate + Diphosphate  (cytosol)
   Genes: moaA [ECO103_0816] and moaC [ECO103_0818]

152. 3,4-Dihydroxy-2-butanone-4-phosphate synthase, EC 4.1.99.12
   D-Ribulose 5-phosphate -> 3,4-dihydroxy-2-butanone 4-phosphate + Formate + H+  (cytosol)
   Genes: ribB [ECO103_3720]

153. Riboflavin synthase, EC 2.5.1.9, 2.5.1.78
   4-(1-D-Ribitylamino)-5-aminouracil + 3,4-dihydroxy-2-butanone 4-phosphate -> 6,7-Dimethyl-8-(1-D-ribityl)lumazine + 2 H2O + Phosphate  (cytosol)
   Genes: ribC [ECO103_1804]

154. Riboflavin synthase, EC 2.5.1.9
   2 6,7-Dimethyl-8-(1-D-ribityl)lumazine -> 4-(1-D-Ribitylamino)-5-aminouracil + Riboflavin  (cytosol)
   Genes: ribE [ECO103_0389]

155. Flavin reductase, EC 1.5.1.41, 1.5.1.30
   H+ + NADPH + Riboflavin -> NADP+ + Reduced riboflavin  (cytosol)
   Genes: fre [ECO103_4321] or (cysI [ECO103_3307] and cysJ [ECO103_3308])

156. Flavin reductase (NAD), EC 1.5.1.41, 1.5.1.36
   H+ + NADH + Riboflavin -> NAD+ + Reduced riboflavin  (cytosol)
   Genes: fre [ECO103_4321]

157. Riboflavin kinase, EC 2.7.1.26
   ATP + Riboflavin -> ADP + FMN + H+  (cytosol)
   Genes: ribF [ECO103_0026]

158. FMN adenylyltransferase, EC 2.7.7.2
   ATP + FMN + H+ -> FAD + Diphosphate  (cytosol)
   Genes: ribF [ECO103_0026]

159. FMN reductase, EC 1.5.1.41, 1.5.1.42, 1.5.1.36, 1.5.1.39, 1.5.1.-
   FMN + H+ + NADH -> Reduced FMN + NAD+  (cytosol)
   Genes: ssuE [ECO103_0982] or fre [ECO103_4321]

160. FMN reductase, EC 1.5.1.38, 1.5.1.39, 1.5.1.-
   FMN + H+ + NADPH -> Reduced FMN + NADP+  (cytosol)
   Genes: fre [ECO103_4321] or ssuE [ECO103_0982] or (cysI [ECO103_3307] and cysJ [ECO103_3308])

161. 1-Deoxy-D-xylulose kinase, EC 2.7.1
   ATP + 1-deoxy-D-xylulose -> ADP + 1-deoxy-D-xylulose 5-phosphate + H+  (cytosol)
   Genes: xylB [ECO103_4670]

162. Erythrose 4-phosphate dehydrogenase, EC 1.2.1.72
   D-Erythrose 4-phosphate + H2O + NAD+ <-> 4-Phospho-D-erythronate + 2 H+ + NADH  (cytosol)
   Genes: epd [ECO103_3502] or gapA [ECO103_1965]

163. Erythronate 4-phosphate (4per) dehydrogenase, EC 1.1.1.290
   4-Phospho-D-erythronate + NAD+ <-> H+ + NADH + 2-Oxo-3-hydroxy-4-phosphobutanoate  (cytosol)
   Genes: pdxB [ECO103_2784]

164. 2,3-dihydroxybenzoylserine hydrolase
   2,3-dihydroxybenzoylserine + H2O -> 2,3-Dihydroxybenzoate + L-Serine  (cytosol)

165. 2,3-dihydro-2,3-dihydroxybenzoate dehydrogenase, EC 1.3.1.28
   2,3-Dihydro-2,3-dihydroxybenzoate + NAD+ <-> 2,3-Dihydroxybenzoate + H+ + NADH  (cytosol)
   Genes: entA [ECO103_0604]

166. 2,3-dihydroxybenzoate adenylate synthase, EC 2.7.7.58
   2,3-Dihydroxybenzoate + ATP + H+ -> (2,3-Dihydroxybenzoyl)adenylate + Diphosphate  (cytosol)
   Genes: entE [ECO103_0602]

167. Enterochelin synthase
   3 (2,3-Dihydroxybenzoyl)adenylate + 3 L-seryl-AMP -> 6 AMP + Enterochelin + 9 H+  (cytosol)
   Genes: entD [ECO103_0590]

168. (L-seryl)adenylate synthase
   ATP + H+ + L-Serine <-> Diphosphate + L-seryl-AMP  (cytosol)
   Genes: entF [ECO103_0594]

169. FAD reductase, EC 1.5.1.37, 1.5.1.36, 1.5.1.45
   FAD + H+ + NADH -> FADH2 + NAD+  (cytosol)
   Genes: fre [ECO103_4321]

170. FAD reductase, EC 1.5.1.45, 1.5.1.30
   FAD + H+ + NADPH -> FADH2 + NADP+  (cytosol)
   Genes: cysI [ECO103_3307] and cysJ [ECO103_3308]

171. GDP diphosphokinase, EC 2.7.6.5
   ATP + GDP -> AMP + H+ + Guanosine 3',5'-bis(diphosphate)  (cytosol)
   Genes: relA [ECO103_3327] or spoT [ECO103_4508]

172. Guanosine-3',5'-bis(diphosphate) 3'-diphosphatase, EC 3.1.7.2
   H2O + Guanosine 3',5'-bis(diphosphate) -> GDP + Diphosphate  (cytosol)
   Genes: spoT [ECO103_4508]

173. Glutathione hydralase (periplasmic), EC 3.4.19.13
   Reduced glutathione + H2O -> Cys Gly + L-Glutamate  (periplasm)
   Genes: ggt [ECO103_4167]

174. GTP cyclohydrolase I, EC 3.5.4.16
   GTP + H2O -> 2-Amino-4-hydroxy-6-(erythro-1,2,3-trihydroxypropyl)dihydropteridine triphosphate + Formate + H+  (cytosol)
   Genes: folE [ECO103_2628]

175. 6-carboxy-5,6,7,8-tetrahydropterin synthase, EC 4.1.2.50
   2-Amino-4-hydroxy-6-(erythro-1,2,3-trihydroxypropyl)dihydropteridine triphosphate + H2O -> Acetaldehyde + 6-carboxy-5,6,7,8-tetrahydropterin + H+ + Inorganic triphosphate  (cytosol)
   Genes: ygcM [ECO103_3309]

176. 7-deaza-7-carboxyguanine synthase, EC 4.3.99.3
   6-carboxy-5,6,7,8-tetrahydropterin + H+ -> 7-deaza-7-carboxyguanine + Ammonium  (cytosol)

177. 7-cyano-7-carbaguanine synthase, EC 6.3.4.20
   ATP + 7-deaza-7-carboxyguanine + Ammonium -> ADP + H2O + H+ + Phosphate + 7-cyano-7-carbaguanine  (cytosol)
   Genes: ybaX [ECO103_0421]

178. 7-cyano-7-deazaguanine reductase, EC 1.7.1.13
   3 H+ + 2 NADPH + 7-cyano-7-carbaguanine -> 2 NADP+ + 7-aminomethyl-7-deazaguanine  (cytosol)
   Genes: yqcD [ECO103_3337]

179. Dihydroneopterin triphosphate pyrophosphatase, EC 3.6.1.67
   2-Amino-4-hydroxy-6-(erythro-1,2,3-trihydroxypropyl)dihydropteridine triphosphate + H2O -> Dihydroneopterin monophosphate + H+ + Diphosphate  (cytosol)
   Genes: mutT [ECO103_0101] or nudB [ECO103_2055]

180. Dihydroneopterin monophosphate dephosphorylase, EC 3.6.1.-
   Dihydroneopterin monophosphate + H2O -> Dihydroneopterin + Phosphate  (cytosol)

181. Dihydroneopterin aldolase reversible, EC 4.1.2.25
   Dihydroneopterin <-> 6-hydroxymethyl dihydropterin + Glycolaldehyde  (cytosol)
   Genes: folB [ECO103_3738]

182. 6-hydroxymethyl-dihydropterin pyrophosphokinase, EC 2.7.6.3
   6-hydroxymethyl dihydropterin + ATP -> 6-hydroxymethyl-dihydropterin pyrophosphate + AMP + H+  (cytosol)
   Genes: folK [ECO103_0142]

183. Dihydroneopterin epimerase
   Dihydroneopterin <-> Dihydromonapterin  (cytosol)
   Genes: folB [ECO103_3738]

184. Dihydromonapterin reductase
   Dihydromonapterin + H+ + NADPH -> NADP+ + Tetrahydromonapterin  (cytosol)
   Genes: folM [ECO103_1746]

185. Dihydroneopterin triphosphate 2'-epimerase, EC 5.1.99.
   2-Amino-4-hydroxy-6-(erythro-1,2,3-trihydroxypropyl)dihydropteridine triphosphate <-> Dihydromonapterin-triphosphate  (cytosol)
   Genes: folX [ECO103_2767]

186. GTP cyclohydrolase II (25drapp), EC 3.5.4.25
   GTP + 3 H2O -> 2,5-Diamino-6-(ribosylamino)-4-(3H)-pyrimidinone 5'-phosphate + Formate + 2 H+ + Diphosphate  (cytosol)
   Genes: ribA [ECO103_1440]

187. Diaminohydroxyphosphoribosylaminopryrimidine deaminase (25drapp), EC 3.5.4.26
   2,5-Diamino-6-(ribosylamino)-4-(3H)-pyrimidinone 5'-phosphate + H2O + H+ -> 5-Amino-6-(5'-phosphoribosylamino)uracil + Ammonium  (cytosol)
   Genes: ribD [ECO103_0388]

188. 5-amino-6-(5-phosphoribosylamino)uracil reductase, EC 1.1.1.193
   5-Amino-6-(5'-phosphoribosylamino)uracil + H+ + NADPH -> 5-Amino-6-(5'-phosphoribitylamino)uracil + NADP+  (cytosol)
   Genes: ribD [ECO103_0388]

189. Pyrimidine phosphatase, EC 3.1.3.104, 3.1.3.-
   5-Amino-6-(5'-phosphoribitylamino)uracil + H2O -> 4-(1-D-Ribitylamino)-5-aminouracil + Phosphate  (cytosol)

190. GTP diphosphokinase, EC 2.7.6.5
   ATP + GTP -> AMP + Guanosine 3'-diphosphate 5'-triphosphate + H+  (cytosol)
   Genes: relA [ECO103_3327]

191. Guanosine 3'-diphosphate 5'-triphosphate 3'-diphosphatase, EC 3.1.7.2
   Guanosine 3'-diphosphate 5'-triphosphate + H2O -> GTP + Diphosphate  (cytosol)
   Genes: spoT [ECO103_4508]

192. Guanosine-5'-triphosphate,3'-diphosphate diphosphatase, EC 3.6.1.40, 3.6.1.11
   Guanosine 3'-diphosphate 5'-triphosphate + H2O -> H+ + Phosphate + Guanosine 3',5'-bis(diphosphate)  (cytosol)
   Genes: gpp [ECO103_4386]

193. Hydroxymethylpyrimidine kinase (ATP), EC 2.7.1.49
   4-Amino-5-hydroxymethyl-2-methylpyrimidine + ATP -> 4-Amino-2-methyl-5-phosphomethylpyrimidine + ADP + H+  (cytosol)
   Genes: thiD [ECO103_2579] or pdxK [ECO103_2937]

194. Isochorismate synthase, EC 5.4.4.2
   Chorismate <-> Isochorismate  (cytosol)
   Genes: menF [ECO103_2732]

195. Isochorismatase, EC 3.3.2.1
   H2O + Isochorismate -> 2,3-Dihydro-2,3-dihydroxybenzoate + Pyruvate  (cytosol)
   Genes: entB [ECO103_0603]

196. Isochorismate synthase, EC 5.4.4.2
   Chorismate -> Isochorismate  (cytosol)
   Genes: entC [ECO103_0601]

197. Lipoate-ATP adenylate transferase, EC 6.3.1.20, 2.7.7.63
   ATP + Lipoate -> Lipoyl-AMP + Diphosphate  (cytosol)
   Genes: lplA [ECO103_5247]

198. Lipoyl-adenylate protein ligase
   Lipoyl-AMP -> AMP + Lipoate (protein bound)  (cytosol)
   Genes: lplA [ECO103_5247]

199. Lipoyl(octanoyl) transferase
   H+ + Octanoyl-ACP (n-C8:0ACP) -> Acyl carrier protein + Octanoate (protein bound)  (cytosol)
   Genes: lipB [ECO103_0637]

200. Malonyl-CoA methyltransferase
   S-Adenosyl-L-methionine + Malonyl CoA -> S-Adenosyl-L-homocysteine + Malonyl-CoA methyl ester  (cytosol)
   Genes: bioC [ECO103_0812]

201. 3-Oxo-glutaryl-[ACP] methyl ester synthase
   H+ + Malonyl-[acyl-carrier protein] + Malonyl-CoA methyl ester -> CO2 + CoA + 3-Oxo-glutaryl-[acyl-carrier protein] methyl ester  (cytosol)
   Genes: fabH [ECO103_1136]

202. 3-Oxo-glutaryl-[ACP] methyl ester reductase
   H+ + NADPH + 3-Oxo-glutaryl-[acyl-carrier protein] methyl ester -> 3-Hydroxyglutaryl-[acyl-carrier protein] methyl ester + NADP+  (cytosol)
   Genes: fabG [ECO103_1138]

203. 3-Oxo-glutaryl-[ACP] methyl ester dehydratase, EC 4.2.1.59
   3-Hydroxyglutaryl-[acyl-carrier protein] methyl ester -> Enoylglutaryl-[acyl-carrier protein] methyl ester + H2O  (cytosol)
   Genes: fabZ [ECO103_0178]

204. Enoylglutaryl-[ACP] methyl ester reductase, EC 1.3.1.10
   Enoylglutaryl-[acyl-carrier protein] methyl ester + H+ + NADPH -> Glutaryl-[acyl-carrier protein] methyl ester + NADP+  (cytosol)
   Genes: fabI [ECO103_1452]

205. 3-Oxo-pimeloyl-[ACP] methyl ester synthase
   Glutaryl-[acyl-carrier protein] methyl ester + H+ + Malonyl-[acyl-carrier protein] -> Acyl carrier protein + CO2 + 3-Oxo-pimeloyl-[acyl-carrier protein] methyl ester  (cytosol)
   Genes: fabB [ECO103_2787]

206. 3-Oxo-pimeloyl-[ACP] methyl ester reductase
   H+ + NADPH + 3-Oxo-pimeloyl-[acyl-carrier protein] methyl ester -> 3-Hydroxypimeloyl-[acyl-carrier protein] methyl ester + NADP+  (cytosol)
   Genes: fabG [ECO103_1138]

207. 3-Oxo-pimeloyl-[ACP] methyl ester dehydratase, EC 4.2.1.59
   3-Hydroxypimeloyl-[acyl-carrier protein] methyl ester -> Enoylpimeloyl-[acyl-carrier protein] methyl ester + H2O  (cytosol)
   Genes: fabZ [ECO103_0178]

208. Enoylpimeloyl-[ACP] methyl ester reductase, EC 1.3.1.10
   Enoylpimeloyl-[acyl-carrier protein] methyl ester + H+ + NADPH -> NADP+ + Pimeloyl-[acyl-carrier protein] methyl ester  (cytosol)
   Genes: fabI [ECO103_1452]

209. Pimeloyl-[ACP] methyl ester esterase, EC 3.1.1.85
   H2O + Pimeloyl-[acyl-carrier protein] methyl ester -> Methanol + Pimeloyl-[acyl-carrier protein]  (cytosol)
   Genes: bioH [ECO103_4130]

210. 3-methyl-2-oxobutanoate hydroxymethyltransferase, EC 2.1.2.11
   3-Methyl-2-oxobutanoate + H2O + 5,10-Methylenetetrahydrofolate -> 2-Dehydropantoate + 5,6,7,8-Tetrahydrofolate  (cytosol)
   Genes: panB [ECO103_0134]

211. 2-dehydropantoate 2-reductase, EC 1.1.1.169
   2-Dehydropantoate + H+ + NADPH -> NADP+ + (R)-Pantoate  (cytosol)
   Genes: panE [ECO103_0399] or ilvC [ECO103_4390]

212. NAD diphosphatase, EC 3.6.1.22, 3.6.1.9
   H2O + NAD+ -> AMP + 2 H+ + NMN  (cytosol)
   Genes: nudC [ECO103_4745] or ligA [ECO103_2930]

213. Nicotinamide-nucleotide adenylyltransferase, EC 2.7.7.18, 2.7.7.1
   ATP + H+ + NMN -> NAD+ + Diphosphate  (cytosol)
   Genes: nadR [ECO103_5251] or nadD [ECO103_0646]

214. Nicotinamide-nucleotide amidase, EC 3.5.1.42
   H2O + NMN -> Ammonium + Nicotinate D-ribonucleotide  (cytosol)

215. NMN nucleosidase, EC 3.2.2.14
   H2O + NMN -> H+ + Nicotinamide + Alpha-D-Ribose 5-phosphate  (cytosol)

216. Nicotinamidase, EC 3.5.1.19
   H2O + Nicotinamide -> Nicotinate + Ammonium  (cytosol)
   Genes: pncA [ECO103_1962]

217. NAD kinase, EC 2.7.1.23
   ATP + NAD+ -> ADP + H+ + NADP+  (cytosol)
   Genes: yfjB [ECO103_3189]

218. NAD nucleosidase, EC 3.5.1.-, 3.2.2.5, 3.2.2.6
   H2O + NAD+ -> ADPribose + H+ + Nicotinamide  (cytosol)

219. NADP phosphatase, EC 3.1.3.2, 3.1.3.-, 3.1.3.1
   H2O + NADP+ -> NAD+ + Phosphate  (cytosol)

220. NAD synthase (nh3), EC 6.3.5.1, 6.3.1.5
   ATP + Deamino-NAD+ + Ammonium -> AMP + H+ + NAD+ + Diphosphate  (cytosol)
   Genes: nadE [ECO103_1933]

221. Hydroxyethylthiazole kinase, EC 2.7.1.50
   4-Methyl-5-(2-hydroxyethyl)-thiazole + ATP -> 4-Methyl-5-(2-phosphoethyl)-thiazole + ADP + H+  (cytosol)
   Genes: thiM [ECO103_2580]

222. Octanoate non-lipoylated apo domain ligase
   ATP + H+ + Octanoate (n-C8:0) -> AMP + Octanoate (protein bound) + Diphosphate  (cytosol)
   Genes: lplA [ECO103_5247]

223. Tyrosine lyase, EC 4.1.99.19
   S-Adenosyl-L-methionine + NADPH + L-Tyrosine -> P-Cresol + 5'-Deoxyadenosine + Dehydroglycine + H+ + L-Methionine + NADP+  (cytosol)
   Genes: thiG [ECO103_4739]

224. Thiamine kinase, EC 2.7.1.89
   ATP + Thiamin -> ADP + H+ + Thiamin monophosphate  (cytosol)
   Genes: ycfN [ECO103_1151]

225. Ribosylnicotinamide kinase, EC 2.7.1.22
   ATP + N Ribosylnicotinamide -> ADP + H+ + NMN  (cytosol)
   Genes: nadR [ECO103_5251]

226. Biotin sulfoxide reductase, EC 1.-.-.-
   D-biotin d-sulfoxide + H+ + NADPH -> Biotin + H2O + NADP+  (cytosol)
   Genes: bisC [ECO103_4683]

227. Biotin sulfoxide reductase
   D-biotin d-sulfoxide + H+ + NADH -> Biotin + H2O + NAD+  (cytosol)
   Genes: bisC [ECO103_4683]

228. Nmn hydrolysis, EC 3.1.3.5, 3.1.3.-
   H2O + NMN -> Phosphate + N Ribosylnicotinamide  (extracellular space)
   Genes: ygcM [ECO103_3309]

Subsystem: Cofactor and Prosthetic Group Biosynthesis